Mitochondrial pathway: ABC transporters
Species: Mus musculus
Database: MitoCarta3.0 (Rath et al. 2021, PMID:33174596)
Parent terms: is a Small molecule transport

Members (8):
- Abca9 (ATP-binding cassette, sub-family A member 9): (membrane)
- Abcb10 (ATP-binding cassette, sub-family B member 10): (inner membrane)
- Abcb6 (ATP-binding cassette, sub-family B member 6): (outer membrane)
- Abcb7 (ATP-binding cassette, sub-family B member 7): (inner membrane)
- Abcb8 (ATP-binding cassette, sub-family B member 8): (inner membrane)
- Abcd1 (ATP-binding cassette, sub-family D member 1): (membrane)
- Abcd2 (ATP-binding cassette, sub-family D member 2): (membrane)
- Abcd3 (ATP-binding cassette, sub-family D member 3): (membrane)
